Ortholog: tetrahydroprotoberberine oxidase / dihydrobenzophenanthridine oxidase
KEGG ortholog K22089
Symbol: STOX, DBOX
EC: 1.3.3.8, 1.5.3.12

## Reactions catalysed
  (S)-Canadine + 2 Oxygen + H+ <=> Berberine + 2 Hydrogen peroxide (R02880)
  Isocorypalmine + 2 Oxygen <=> Columbamine + 2 Hydrogen peroxide (R03722)
  Dihydrosanguinarine + Oxygen + H+ <=> Sanguinarine + Hydrogen peroxide (R04703)
  Tetrahydropalmatine + 2 Oxygen + H+ <=> Palmatine + 2 Hydrogen peroxide (R08795)
  (S)-Tetrahydropapaverine + 2 Oxygen <=> Papaverine + 2 Hydrogen peroxide (R11748)
  Dihydrochelerythrine + Oxygen <=> Chelerythrine + Hydrogen peroxide (R13762)

## Pathways
  Isoquinoline alkaloid biosynthesis (map00950)
  Metabolic pathways (map01100)
  Biosynthesis of secondary metabolites (map01110)

## Modules
  Sanguinarine biosynthesis, (S)-reticuline => sanguinarine (M00945)

## Functional classification
  Enzymes > 1. Oxidoreductases > 1.3  Acting on the CH-CH group of donors > 1.3.3  With oxygen as acceptor > 1.3.3.8  tetrahydroberberine oxidase

## Cross-references
  GO: 0050328

## References
  Hagel JM et al. Characterization of a flavoprotein oxidase from opium poppy catalyzing the final steps in sanguinarine and papaverine biosynthesis. J Biol Chem 287:42972-83 (2012) doi:10.1074/jbc.M112.420414
  Gesell A et al. Heterologous expression of two FAD-dependent oxidases with (S)-tetrahydroprotoberberine oxidase activity from Arge mone mexicana and Berberis wilsoniae in insect cells. Planta 233:1185-97 (2011) doi:10.1007/s00425-011-1357-4
